UV DNA damage endonuclease
KEGG ortholog K13281
Symbol: uvsE, UVE1
EC: 3.-.-.-

[Functional classification]
* KEGG Orthology (KO) > Not Included in Pathway or Brite > Unclassified: metabolism > Enzymes with EC numbers

[Genes in model organisms]
* Bacillus subtilis subsp. subtilis 168: uvsE
* Schizosaccharomyces pombe (fission yeast): uve1

[Cross-references]
* COG: COG4294

[References]
* Takao M et al. Characterization of a UV endonuclease gene from the fission yeast Schizosaccharomyces pombe and its bacterial homolog. Nucleic Acids Res 24:1267-71 (1996) PMID:8614629
* Fraser JL et al. Fission yeast Uve1 and Apn2 function in distinct oxidative damage repair pathways in vivo. DNA Repair (Amst) 2:1253-67 (2003) PMID:14599746
